SMC6 (SGD:S000004375)
GO-CAM causal activity model. Organism: Saccharomyces cerevisiae S288C.

Annotated activities:
- SMC6 has damaged DNA binding [direct assay: PMID 16793545]
- SMC6 acts in DNA double-strand break attachment to nuclear envelope [mutant phenotype: PMID 27056668]
- SMC6 acts in resolution of DNA recombination intermediates [mutant phenotype: PMID 20159973]
- SMC6 acts in homologous chromosome segregation [mutant phenotype: PMID 21731634]
- SMC6 acts in meiotic chromosome separation [mutant phenotype: PMID 21731634]
- SMC6 acts in double-strand break repair via homologous recombination [mutant phenotype: PMID 16892052]
- SMC6 acts in chromosome separation [mutant phenotype: PMID 15793567]
- SMC6 acts in DNA repair [direct assay, mutant phenotype: PMID 11927594, PMID 15738391]
Other statements:
- SMC6 (contributes to SUMO transferase activity (input SMC5; input YKU70)) [direct assay: PMID 15738391]
- SMC6 (located in condensed nuclear chromosome (existence overlaps pachytene)) [direct assay: PMID 21731634]
- SMC6 (located in mitochondrion) [high throughput direct assay: PMID 14576278]
- SMC6 (located in mitochondrion) [high throughput direct assay: PMID 16823961]
- SMC6 (located in nucleolus) [direct assay: PMID 21731634]
- SMC6 (located in nucleus) [direct assay: PMID 11927594]
- SMC6 (located in site of double-strand break) [direct assay: PMID 16892052]
- SMC6 (part of Smc5-Smc6 complex) [direct assay: PMID 15738391]